TNFSF15: innate immunity interactions
Curated in InnateDB. Organism: Homo sapiens.

- TNFRSF25 (DR3) physically associates with TNFSF15 (TL1A) (physical association). anti bait coimmunoprecipitation, epithelial cell, embryonic kidney cell line, PMID 20403353